dalcochinin glucoside (cpd25785) in ModelSEED biochemistry

formula C29H34O12, charge 0, mass 574.0; SMILES C=C(CO[C@@H]1O[C@H](CO)[C@@H](O)[C@H](O)[C@H]1O)[C@H]1Cc2c(ccc3c2OC2COc4cc(OC)c(OC)cc4C2[C@H]3O)O1; InChIKey YRUIPRJNLCHFCW-JPRGKZKNSA-N

Synonyms: dalcochinin-8'-O-beta-glucoside

MetaCyc CPD-9677

Formed in:
- unknown isoflavone <=> dalcochinin glucoside (rxn25409)
Consumed in:
- H2O + dalcochinin glucoside <=> 12-dihydroamorphigenin + D-Glucose (rxn25406, EC 3.2.1.-)
- H2O + dalcochinin glucoside <=> D-Glucose + 12-dihydroamorphigenin (rxn44153)